Curated chemical-gene interactions, Comparative Toxicogenomics Database
Organism: Homo sapiens

Interactions in context:
- the compound inhibits the reaction [SLC6A2 protein results in increased import of Biogenic Monoamines analog] (PMID 28506818)
- the compound inhibits the reaction [SLC6A2 protein results in increased import of Fluorescent Dyes] (PMID 28506818)
- the compound inhibits the reaction [SLC6A3 protein results in increased import of Biogenic Monoamines analog] (PMID 28506818)
- the compound inhibits the reaction [SLC6A3 protein results in increased import of Fluorescent Dyes] (PMID 28506818)
- the compound inhibits the reaction [SLC6A4 protein results in increased import of Biogenic Monoamines analog] (PMID 28506818)
- the compound inhibits the reaction [SLC6A4 protein results in increased import of Fluorescent Dyes] (PMID 28506818)

Compound: 1-phenyl-2-(1-pyrrolidinyl)-1-pentanone (MeSH C000592273)
